Caption: FGA1 (Gα) mediated G protein signaling, the FMK1-controlled mitogen-activated protein kinase signaling pathway and the pathogenicity associated two-component signal transduction system might be activated in Foc4. GPCR, G protein coupled receptor; Gα, G protein alpha subunit; Gβ & Gγ, G protein beta and gamma subunits; GTP, guanosine triphosphate; AC, adenylate cyclase; cAMP, cyclic adenosine monophosphate; ATP, adenosine triphosphate; PKA, protein kinase A; MAPKKK, mitogen-activated protein kinase kinase kinase; MAPKK, mitogen-activated protein kinase kinase; FMK1, mitogen-activated protein kinase; Ste12, transcription factor; SLN, histidine kinase; RR, response regulator. These pathways were characterized to associate with pathogenesis in fungal pathogens.
Paper: Genome and Transcriptome Analysis of the Fungal Pathogen Fusarium oxysporum f. sp. cubense Causing Banana Vascular Wilt Disease. Lijia Guo, et al. PLoS One. 2014;9(4):e95543. PMC3990668, F7
Pathway figure: Genome and Transcriptome Analysis of the Fungal Pathogen Fusarium oxysporum f. sp. cubense Causing Banana Vascular Wilt Disease
